SMDT1 (Homo sapiens): relations recorded in HumanCyc
Pathway Commons derived these pairs by rule from the database's reactions. Any PMIDs belong to those reactions, and may not test the pair.

SMDT1 controls transport of the chemical calcium(2+) [PMID 7399049, 20693986, 21685886, 21685888, 23101630, 23409044 and 10 more].
SMDT1 is in a complex with MCU [PMID 14681455, 24231807, 24514027, 31533452, 31862210, 32093523 and 2 more]; MCUB [PMID 14681455, 24231807, 31533452, 32093523, 32315830]; MICU1 [PMID 14681455, 24231807, 24514027, 31533452, 31862210, 32093523 and 2 more]; MICU2 [PMID 14681455, 24231807, 31533452, 32093523, 32315830, 32494073].